MNXR136180: Fatty acid biosynthesis (n-C12:0)

Reaction: 4 CO2 + 10 NADP(+) + Dodecanoyl-ACP + 4 ACP + 5 H2O = acetoacetyl-[acp] + 4 Malonyl-acyl-carrierprotein- + 10 NADPH
Not balanced or not checked.

The same reaction in each source database:
- ModelSEED rxn10098 (Fatty acid biosynthesis (n-C12:0); C120SN): 10 NADPH + 10 H+ + Acetoacetyl-ACP + 4 Malonyl-acyl-carrierprotein- = 5 H2O + 10 NADP + 4 CO2 + Dodecanoyl-ACP + 4 ACP
